RHEA:60280: [histone H3]-lysine(9) N-methyltransferase

Enzyme classification: EC 2.1.1.367, [histone H3]-lysine(9) N-methyltransferase
Equation: L-lysyl(9)-[histone H3] + S-adenosyl-L-methionine = N(6)-methyl-L-lysyl(9)-[histone H3] + S-adenosyl-L-homocysteine + H(+)
Left side:
- L-lysyl(9)-[histone H3]: GENERIC:15546; reactive part L-lysine residue (CHEBI:29969, position 9)
- S-adenosyl-L-methionine [S-adenosyl-L-methionine zwitterion]: CHEBI:59789; formula C15H23N6O5S, charge 1; SMILES C[S+](CC[C@H]([NH3+])C(=O)[O-])C[C@H]1O[C@@H](n2cnc3c(N)ncnc32)[C@H](O)[C@@H]1O
Right side:
- N(6)-methyl-L-lysyl(9)-[histone H3]: GENERIC:15542; reactive part N(6)-methyl-L-lysine residue (CHEBI:61929, position 9)
- S-adenosyl-L-homocysteine [S-adenosyl-L-homocysteine zwitterion]: CHEBI:57856; formula C14H20N6O5S, charge 0; SMILES Nc1ncnc2c1ncn2[C@@H]1O[C@H](CSCC[C@H]([NH3+])C(=O)[O-])[C@@H](O)[C@H]1O
- H(+) [hydron]: CHEBI:15378; formula H, charge 1; SMILES [H+]
Reaction SMILES (left to right): *N[C@@H](CCCC[NH3+])C(*)=O.C[S+](CC[C@H]([NH3+])C(=O)[O-])C[C@H]1O[C@@H](N2C=NC3=C2N=CN=C3N)[C@H](O)[C@@H]1O>>*N[C@@H](CCCC[NH2+]C)C(*)=O.NC1=NC=NC2=C1N=CN2[C@@H]1O[C@H](CSCC[C@H]([NH3+])C(=O)[O-])[C@@H](O)[C@H]1O.[H+]
Status: approved, chemically balanced.
Gene Ontology function: GO:0140948 histone H3K9 monomethyltransferase activity
Cross-references: MetaCyc RXN-20599
Comment: RHEA:60280 part of RHEA:60276 RHEA:60280 part of RHEA:64444
Specific form of: L-lysyl-[histone] + S-adenosyl-L-methionine = N(6)-methyl-L-lysyl-[histone] + S-adenosyl-L-homocysteine + H(+) (RHEA:10024)

Enzymes curated in Swiss-Prot (29 proteins, 10 organisms):
- Chlamydomonas reinhardtii (Chlamydomonas smithii): SUVH3, Histone-lysine N-methyltransferase, H3 lysine-9 specific SUVH3 (Q5QD03; experimental; PMID:17251191)
- Homo sapiens (Human): MECOM, Histone-lysine N-methyltransferase MECOM (Q03112; by similarity); PRDM2, PR domain zinc finger protein 2 (Q13029; physiological direction left-to-right; experimental; PMID:14633678); SETDB1, Histone-lysine N-methyltransferase SETDB1 (Q15047; physiological direction left-to-right; experimental; PMID:26405197); EHMT2, Histone-lysine N-methyltransferase EHMT2 (Q96KQ7; physiological direction left-to-right; experimental; PMID:11316813, PMID:20084102); SETD5, Histone-lysine N-methyltransferase SETD5 (Q9C0A6; by similarity); EHMT1, Histone-lysine N-methyltransferase EHMT1 (Q9H9B1; experimental; PMID:12004135); PRDM16, Histone-lysine N-methyltransferase PRDM16 (Q9HAZ2; physiological direction left-to-right; by similarity); ASH1L, Histone-lysine N-methyltransferase ASH1L (Q9NR48; by similarity)
- Mus musculus (Mouse): Prdm16, Histone-lysine N-methyltransferase PRDM16 (A2A935; physiological direction left-to-right; experimental; PMID:22939622); Setdb1, Histone-lysine N-methyltransferase SETDB1 (O88974; physiological direction left-to-right; by similarity); Mecom, Histone-lysine N-methyltransferase MECOM (P14404; experimental; PMID:22939622); Ehmt1, Histone-lysine N-methyltransferase EHMT1 (Q5DW34; physiological direction left-to-right; experimental; PMID:15774718); Setd5, Histone-lysine N-methyltransferase SETD5 (Q5XJV7; curator inference; PMID:22939622); Ash1l, Histone-lysine N-methyltransferase ASH1L (Q99MY8; experimental; PMID:22939622); Ehmt2, Histone-lysine N-methyltransferase EHMT2 (Q9Z148; physiological direction left-to-right; experimental; PMID:11316813, PMID:15774718)
- Schizosaccharomyces pombe (strain 972 / ATCC 24843) (Fission yeast): clr4, Histone-lysine N-methyltransferase, H3 lysine-9 specific (O60016; experimental; PMID:10949293, PMID:11283354)
- Arabidopsis thaliana (Mouse-ear cress): SUVH5, Histone-lysine N-methyltransferase, H3 lysine-9 specific SUVH5 (O82175; by similarity); SUVH4, Histone-lysine N-methyltransferase, H3 lysine-9 specific SUVH4 (Q8GZB6; curator inference; PMID:15457214, PMID:15598823); SUVH6, Histone-lysine N-methyltransferase, H3 lysine-9 specific SUVH6 (Q8VZ17; curator inference; PMID:15014946, PMID:16287862); SUVH8, Histone-lysine N-methyltransferase, H3 lysine-9 specific SUVH8 (Q9C5P0; by similarity); SUVH7, Histone-lysine N-methyltransferase, H3 lysine-9 specific SUVH7 (Q9C5P1; by similarity); SUVH3, Histone-lysine N-methyltransferase, H3 lysine-9 specific SUVH3 (Q9C5P4; by similarity)
- Caenorhabditis elegans: met-2, Histone-lysine N-methyltransferase met-2 (P34544; curator inference; PMID:22939621)
- Cryptococcus neoformans (strain H99 / ATCC 208821 / CBS 10515 / FGSC 9487) (Cryptococcus neoformans var. grubii serotype A): CLR4, Histone-lysine N-methyltransferase, H3 lysine-9 specific (J9VWH9; curator inference; PMID:25533783)
- Danio rerio (Zebrafish) (Brachydanio rerio): setdb1b, Histone-lysine N-methyltransferase SETDB1-B (Q08BR4; physiological direction left-to-right; by similarity); setdb1a, Histone-lysine N-methyltransferase SETDB1-A (Q1L8U8; physiological direction left-to-right; by similarity)
- Rattus norvegicus (Rat): Prdm2, PR domain zinc finger protein 2 (Q63755; physiological direction left-to-right; by similarity)
- Xenopus laevis (African clawed frog): setdb1, Histone-lysine N-methyltransferase SETDB1 (Q6INA9; physiological direction left-to-right; by similarity)

Literature: PMID:11094092, PMID:11867540, PMID:22939622, PMID:20084102, PMID:11959841, PMID:12130538, PMID:14633678, PMID:15775980
